Relations of Homo sapiens OSTN in Comparative Toxicogenomics Database, through Pathway Commons

OSTN is affected by cadmium atom [PMID 24376830]; decabromodiphenyl ether [PMID 24834073]; dimethyl sulfoxide [PMID 24834073]; iron dichloride [PMID 35984750]; thapsigargin [PMID 29453283]; troglitazone [PMID 16981146].